Curated chemical-gene interactions, Comparative Toxicogenomics Database
Organism: Mus musculus

Interactions in context:
- CPOX protein results in increased chemical synthesis of the compound (PMID 11248690)

Compound: protoporphyrinogen (MeSH C011539)
